Benzoxazinoid biosynthesis (pathway)

ModelSEED model template for human. Each reaction is followed by the functional roles that bring it into a model.

NADPH + O2 + H+ + indol <=> H2O + NADP + Indolin-2-one (rxn05113; gapfilling)
NADPH + O2 + H+ + Indolin-2-one <=> H2O + NADP + Dioxindole (rxn05130; gapfilling)
NADPH + O2 + H+ + Dioxindole <=> H2O + NADP + HBOA (rxn05131; gapfilling)
NADPH + O2 + H+ + HBOA <=> H2O + NADP + DIBOA (rxn05132; gapfilling)
UDP-glucose + DIBOA <=> UDP + H+ + DIBOA-glucoside (rxn05135; conditional)
O2 + 2-Oxoglutarate + DIBOA-glucoside <=> CO2 + Succinate + TRIBOA-glucoside (rxn14081; conditional)
S-Adenosyl-L-methionine + TRIBOA-glucoside <=> S-Adenosyl-homocysteine + H+ + (2R)-2-beta-D-Glucopyranosyloxy-4-hydroxy-7-methoxy-(2H)-1,4-benzoxazin-3(4H)-one (rxn15883; gapfilling)